Relations of Homo sapiens DLD in KEGG, through Pathway Commons
Pathway Commons derived these pairs by rule from the database's reactions. Any PMIDs belong to those reactions, and may not test the pair.

DLD catalyses a step that follows the step catalysed by ACAA1 [PMID 2365818, 3718468, 9621512]; ACOT4 [PMID 2365818, 3718468, 9621512, 16940157]; AWAT2 [PMID 2365818, 3718468, 9621512]; CHAT [PMID 2365818, 3718468, 9621512]; CPT1A [PMID 2365818, 3718468, 9621512, 29425493]; CPT1B [PMID 2365818, 3718468, 9344464, 9621512]; CPT1C [PMID 2365818, 3718468, 9621512]; CPT2 [PMID 1429740, 1528846, 1542694, 2365818, 2914958, 3718468 and 3 more]; DDO; ELOVL6 [PMID 2365818, 3718468, 9621512, 11567032]; GMPR; GMPR2; GNPAT [PMID 2365818, 3718468, 9536089, 9621512]; GNPNAT1 [PMID 2365818, 3718468, 9621512]; KYAT3; LPCAT3 [PMID 2365818, 3718468, 9621512]; LPGAT1; MBOAT1 [PMID 2365818, 3718468, 9621512]; MBOAT7 [PMID 2365818, 3718468, 9621512]; NIT2; SCLY; SOAT1 [PMID 2365818, 3718468, 9020103, 9621512, 9857049]; TAFAZZIN.
DLD catalyses a step that precedes the step catalysed by AACS; AASDHPPT; ACAA1; AWAT2; BBOX1; CPT1A; CPT1B; CPT1C; CPT2; ELOVL6; FPGS; GARS1; GCDH [PMID 2188967, 9727038, 11752427, 15274622, 15946682, 18775954]; L2HGDH; PLOD1; PLOD2; PLOD3; SOAT1; TMLHE.